Text mining of the figure suggests these Homo sapiens genes: RBP4, STRA6, RDH10, DHRS3, LRAT, ALDH1A2, CRABP2

Caption: Model for ethanol regulation of stem cell differentiation via activation of RA signaling. ROL, in complex with Rbp4, is a substrate for Stra6, which imports ROL into the cell. EtOH increases the mRNAs of Stra6 and several genes in the RA synthesis pathway, including Rdh10, Dhrs3, Rbp1, and Crabp2. Intracellular ROL is either converted to 4-oxoretinol via Cyp26a1 or presented to the RA synthesis machinery upon binding to Rbp1. ROL is not stored as retinyl esters in ESCs, as Lrat is not expressed in these cells. The Rdh10/Dhrs3 complex oxidizes ROL to retinaldehyde, which serves as a substrate for Aldh1a2-catalyzed oxidation to all-trans-RA. Newly formed RA is then transported to the nucleus by Crabp2, where it activates the RARγ/RXR transcriptional complex to stimulate expression of RA-responsive genes necessary for ESC differentiation.
Paper: Ethanol promotes differentiation of embryonic stem cells through retinoic acid receptor-γ. Ryan N. Serio, et al. J Biol Chem. 2019 Apr 5;294(14):5536-5548. PMC6462535, F6
Pathway figure: Ethanol regulation of stem cell differentiation via activation of RA signaling
